DEFA1: innate immunity interactions
Curated in InnateDB. Organism: Homo sapiens.

- SFTPA1 physically associates with DEFA1 (physical association). pull down, mature neutrophil, peripheral blood, PMID 21204009